FMN biosynthesis in Escherichia coli (strain K12)

Class: Cofactor biosynthesis

Sub-pathway: FMN from riboflavin (ATP route)
Step 1 of 1: Bifunctional riboflavin kinase/FMN adenylyltransferase, gene ribF (b0025), UniProt P0AG40, EC 2.7.1.26, 2.7.7.2
  riboflavin + ATP = FMN + ADP + H(+) [RHEA:14357]
  FMN + ATP + H(+) = FAD + diphosphate [RHEA:17237]
  Function: Catalyzes the phosphorylation of riboflavin to FMN followed by the adenylation of FMN to FAD.
  Evidence for the pathway: by similarity
